# SmtB - Cyanobacteria

Organism: Cyanobacteria
Source: RegPrecise 3
Regulator type: Transcription factor
Regulation mode: repressor
Genomes: Synechococcus elongatus PCC 7942 (2 genes); Synechocystis sp. PCC 6803 (2 genes); Synechococcus sp. PCC 7002 (2 genes); Cyanothece sp. PCC 8801 (1 genes); Nostoc sp. PCC 7120 (2 genes); Thermosynechococcus elongatus BP-1 (1 genes); Cyanothece sp. PCC 7425 (1 genes); Microcystis aeruginosa NIES-843 (1 genes)
Most common sites: CATACCTGAATCAAGATTCAGATGTT, AACACATGAACAGTTATTCAGATATT, AATATCTGAATAACTGTTCATGTGTT, AACATCTGAATCTTGATTCAGGTATG, AACACCTGAAGATATGCTCAGATATT, AATATCTGAGCATATCTTCAGGTGTT

Regulated gene orthologs, most conserved first:
- smtB (Zinc stress transcriptional regulator, ArsR family): 6 of 8 genomes (Synpcc7942_1291, sll0792, SYNPCC7002_A2564, all7621 (deprecated), Cyan7425_4462, MAE_02380)
- smtA (Metallothionein): 4 of 8 genomes (Synpcc7942_1290, SYNPCC7002_A2563, PCC8801_0861, tsl1016 (deprecated))
- ziaA (Zinc-transporting ATPase (EC 3.6.3.5) (Zn(2 )-translocating P-type ATPase)): 1 of 8 genomes (slr0798)
- alr7622 (Lead, cadmium, zinc and mercury transporting ATPase (EC 3.6.3.3) (EC 3.6.3.5); Copper-translocating P-type ATPase (EC 3.6.3.4)): 1 of 8 genomes (alr7622 (deprecated))

Biological process: Zinc resistance
Effector: Zinc ion, (Zn2+)
Regulator family: ArsR
